Pathway: methylglyoxal degradation
Organism: Shewanella oneidensis (strain ATCC 700550 / JCM 31522 / CIP 106686 / LMG 19005 / NCIMB 14063 / MR-1)

Class: Secondary metabolite metabolism

Sub-pathway: (R)-lactate from methylglyoxal
Step 2 of 2: Hydroxyacylglutathione hydrolase, gene gloB (SO_2563), UniProt Q8EE27, EC 3.1.2.6
  an S-(2-hydroxyacyl)glutathione + H2O = a 2-hydroxy carboxylate + glutathione + H(+) [RHEA:21864]
  Cofactors: Zn(2+)
  Function: Thiolesterase that catalyzes the hydrolysis of S-D-lactoyl-glutathione to form glutathione and D-lactic acid.
  Evidence for the pathway: by sequence model
